Ortholog: SARS coronavirus host translation inhibitor nsp1
KEGG ortholog K25011
Symbol: nsp1

Pathways
- Viral genome structure (map03230)
- Virion - Coronavirus (map03262)
- Coronavirus disease - COVID-19 (map05171)

Networks
- SARS coronavirus 2 (SARS-CoV-2) (nt06171)
- TLR signaling (nt06517)
- SARS-CoV-2 nsp1 to translation initiation (N01318)
- SARS-CoV-2 nsp1/6/13, ORF3a/6/7b and M to IFN signaling pathway (N01321)

Functional classification
- KEGG Orthology (KO) > Brite Hierarchies > Viral protein families > Viral proteins
- Viral proteins > +ssRNA viruses > Coronavirus

References
- Thoms M et al. Structural basis for translational shutdown and immune evasion by the Nsp1 protein of SARS-CoV-2. Science 369:1249-1255 (2020) doi:10.1126/science.abc8665
- Yoshimoto FK. The Proteins of Severe Acute Respiratory Syndrome Coronavirus-2 (SARS CoV-2 or n-COV19), the Cause of COVID-19. Protein J 39:198-216 (2020) doi:10.1007/s10930-020-09901-4
